A KEGG ortholog group

Functional classification:
KEGG Orthology (KO) > Not Included in Pathway or Brite > Unclassified: metabolism > Enzymes with EC numbers

Name of this ortholog: cation-transporting P-type ATPase I
KEGG ortholog K12955
Symbol: ctpI
EC: 7.2.2.-

Genes in model organisms:
Mycobacterium tuberculosis H37Rv: ctpI

Cross-references:
COG: COG0474
GO: 0019829
TC: 3.A.3.24
